SALL3 (Homo sapiens): relations recorded in Comparative Toxicogenomics Database
Pathway Commons computed the links between genes from records about chemicals. Many just mean that two genes share a chemical or a treatment in the cited papers.

SALL3 has its expression controlled by NOG [PMID 27188386].
SALL3 is affected by N-methyl-4-phenylpyridinium [PMID 24810058]; Tetrachlorobisphenol A [PMID 31326446]; aflatoxin B1 [PMID 22100608]; all-trans-retinoic acid [PMID 21934132]; benzo[a]pyrene [PMID 27901495]; bis(2-ethylhexyl) phthalate [PMID 31163220]; bisphenol A [PMID 31601247]; bisphenol F [PMID 31601247]; carbamazepine [PMID 25979313]; dorsomorphin [PMID 27188386]; entinostat [PMID 26272509, 27188386]; fulvestrant [PMID 31601247]; mercury dibromide [PMID 26272509, 27188386]; methylmercury chloride [PMID 26272509, 28001369]; p-chloromercuribenzoic acid [PMID 26272509, 27188386]; panobinostat [PMID 26272509, 27188386]; phenylmercury acetate [PMID 26272509, 27188386]; sodium arsenite [PMID 28589171]; sunitinib [PMID 31533062]; trichostatin A [PMID 24935251, 26272509, 27188386]; valproic acid [PMID 23179753, 24383497, 24935251, 25979313, 26272509, 27188386 and 2 more]; vorinostat [PMID 26272509, 27188386].